MNXR104521: Sulfolipid 2'-O-acyltransferase (2'-18:3(5,9,12)/18:1(9Z)/16:0)

Reaction: Pinolenyl-coa + Sulfoquinovosyldiacylglycerol (1-(9Z)-octadecenoyl,2-hexadecanoyl, 18:1(9Z)/16:0) = 2'-O-all-cis-5,9,12-octadecatrienoyl-sulfoquinovosyldiacylglycerol (2'-18:3(5,9,12)/18:1(9Z)/16:0) + CoA
Not balanced or not checked.

The same reaction in each source database:
- BiGG SQDGATPA1819Z160 (Sulfolipid 2'-O-acyltransferase (2'-18:3(5,9,12)/18:1(9Z)/16:0)): Coenzyme A + 2'-O-all-cis-5,9,12-octadecatrienoyl-sulfoquinovosyldiacylglycerol (2'-18:3(5,9,12)/18:1(9Z)/16:0) = Pinolenyl-coa + Sulfoquinovosyldiacylglycerol (1-(9Z)-octadecenoyl,2-hexadecanoyl, 18:1(9Z)/16:0)
- ModelSEED rxn35087 (sulfolipid 2'-O-acyltransferase (2'-18:3(5,9,12)/18:1(9Z)/16:0); R_SQDGATPA1819Z160): pinolenyl-coa + Sulfoquinovosyldiacylglycerol (1-(9Z)-octadecenoyl,2-hexadecanoyl, 18:1(9Z)/16:0) = CoA + 2'-O-all-cis-5,9,12-octadecatrienoyl-sulfoquinovosyldiacylglycerol (2'-18:3(5,9,12)/18:1(9Z)/16:0)
